WDR77: pathway-derived functional interactions
Reactome functional interaction network. Organism: Homo sapiens.

WDR77 acts on [activation, same complex, shared input] COPRS.
WDR77 acts on [activation, same complex] CCND1, CDK4.
WDR77 acts on [catalysis] DDX20, GEMIN2, GEMIN4, GEMIN5, GEMIN6, GEMIN7, GEMIN8, SMN1, SNRPB, SNRPD1, SNRPD2, SNRPD3, SNRPE, SNRPF, SNRPG.
WDR77 is acted on by [expression control] BRCA1.
WDR77 is functionally linked, without direction, to [same complex, same reaction, shared input] SMARCA2, SMARCA4, SMARCB1, SMARCC1, SMARCC2.
WDR77 is functionally linked, without direction, to [same complex] CLNS1A.
WDR77 is functionally linked, without direction, to [shared input] CHD3, CHD4, GATAD2A, GATAD2B, HDAC1, HDAC2, MBD2, MTA2, RBBP4, RBBP7.
WDR77 is inhibited by (-) [inhibition, same complex, same reaction, shared input] PRMT5.